Sakmann2000_SodiumCurrent_ModelB (BioModels MODEL1006230031)

Publication: PMID 11073887

This a model from the article:
Distribution of a persistent sodium current across the ventricular wall in guinea pigs.
Sakmann BF, Spindler AJ, Bryant SM, Linz KW, Noble D. Circ Res 2000 Nov 10;87(10):910-4 11073887 ,
Abstract:
A tetrodotoxin-sensitive persistent sodium current, I(pNa), was found in guinea pig ventricular myocytes by whole-cell patch clamping. This current was characterized in cells derived from the basal left ventricular subendocardium, midmyocardium, and subepicardium. Midmyocardial cells show a statistically significant (P<0.05) smaller I(pNa) than subendocardial and subepicardial myocytes. There was no significant difference in I(pNa) current density between subepicardial and subendocardial cells. Computer modeling studies support a role of this current in the dispersion of action potential duration across the ventricular wall.
This model was taken from the CellML repository and automatically converted to SBML.
The original model was: Sakmann BF, Spindler AJ, Bryant SM, Linz KW, Noble D. (2000) - version=1.0
The original CellML model was created by:
Penny Noble
The University of Oxford


Rules and equations
- d(V_membrane)/dt = (-1) / Cm * (i_Stim + i_K1 + i_to + i_Kr + i_Ks + i_NaK + i_Na + i_b_Na + i_p_Na + i_Ca_L_Na_cyt + i_Ca_L_Na_ds + i_NaCa_cyt + i_NaCa_ds + i_Ca_L_Ca_cyt + i_Ca_L_Ca_ds + i_Ca_L_K_cyt + i_Ca_L_K_ds + i_b_Ca)
- d(xr)/dt = (xr_inf - xr) / tau_xr
- d(xs)/dt = (xs_inf - xs) / tau_xs
- d(m)/dt = alpha_m * (1 - m) - beta_m * m
- d(h)/dt = alpha_h * (1 - h) - beta_h * h
- d(d)/dt = speed_d * (alpha_d * (1 - d) - beta_d * d)
- d(f)/dt = speed_f * (alpha_f * (1 - f) - beta_f * f)
- d(f2)/dt = 1 - 1 * (Ca_i_L_type_Ca_channel_f2_gate / (Km_f2 + Ca_i_L_type_Ca_channel_f2_gate) + f2)
- d(f2ds)/dt = R_decay * (1 - (Ca_ds_L_type_Ca_channel_f2ds_gate / (Km_f2ds + Ca_ds_L_type_Ca_channel_f2ds_gate) + f2ds))
- d(s)/dt = alpha_s * (1 - s) - beta_s * s
- d(r)/dt = 333 * (1 / (1 + exp((-(V_transient_outward_current_r_gate + 4)) / 5)) - r)
- d(ActFrac)/dt = PrecFrac * SpeedRel * ActRate - ActFrac * SpeedRel * InactRate
- d(ProdFrac)/dt = ActFrac * SpeedRel * InactRate - SpeedRel * 1 * ProdFrac
- d(Na_i)/dt = (-1) / (1 * V_i * F) * (i_Na + i_p_Na + i_b_Na + 3 * i_NaK + 3 * i_NaCa_cyt + i_Ca_L_Na_cyt + i_Ca_L_Na_ds)
- d(K_i)/dt = (-1) / (1 * V_i * F) * (i_K1 + i_Kr + i_Ks + i_Ca_L_K_cyt + i_Ca_L_K_ds + i_to - 2 * i_NaK)
- d(Ca_i_intracellular_calcium_concentration)/dt = (-1) / (2 * 1 * V_i * F) * (i_Ca_L_Ca_cyt + i_b_Ca - 2 * i_NaCa_cyt - 2 * i_NaCa_ds) + Ca_ds_intracellular_calcium_concentration * V_ds_ratio * Kdecay + i_rel * V_rel_ratio / V_i_ratio - Ca_Calmod - Ca_Trop - i_up
- d(Ca_ds_intracellular_calcium_concentration)/dt = (-1) * i_Ca_L_Ca_ds / (2 * 1 * V_ds_ratio * V_i * F) - Ca_ds_intracellular_calcium_concentration * Kdecay
- d(Ca_up)/dt = V_i_ratio / V_up_ratio * i_up - i_trans
- d(Ca_rel)/dt = V_up_ratio / V_rel_ratio * i_trans - i_rel
- d(Ca_Calmod)/dt = alpha_Calmod * Ca_i_intracellular_calcium_concentration * (Calmod - Ca_Calmod) - beta_Calmod * Ca_Calmod
- d(Ca_Trop)/dt = alpha_Trop * Ca_i_intracellular_calcium_concentration * (Trop - Ca_Trop) - beta_Trop * Ca_Trop
- i_Stim = {stim_amplitude if time >= stim_start and time <= stim_end and time - stim_start - floor((time - stim_start) / stim_period) * stim_period <= stim_duration; otherwise 0}
- E_Na = R * T / F * ln(Na_o / Na_i)
- E_K = R * T / F * ln(K_o / K_i)
- E_Ks = R * T / F * ln((K_o + P_kna * Na_o) / (K_i + P_kna * Na_i))
- E_Ca = 0.5 * R * T / F * ln(Ca_o / Ca_i_intracellular_calcium_concentration)
- E_mh = R * T / F * ln((Na_o + 0.12 * K_o) / (Na_i + 0.12 * K_i))
- i_K1 = g_K1 * K_o / (K_o + K_mk1) * (V_membrane - E_K) / (1 + exp((V_membrane - E_K - 10) * F * 1.5 / (R * T)))
- g_Kr = Cm * 5.563 * sqrt(K_o / 5.4)
- i_Kr = g_Kr * xr * 1 / (1 + exp((V_membrane + 9) / 22.4)) * (V_membrane - E_K)
- xr_inf = 1 / (1 + exp((-(V_rapid_delayed_rectifier_potassium_current_xr_gate + 21.5)) / 7.5))
- tau_xr = 0.001 / (0.00138 * (V_rapid_delayed_rectifier_potassium_current_xr_gate + 14.2) / (1 - exp((-0.123) * (V_rapid_delayed_rectifier_potassium_current_xr_gate + 14.2))) + 0.00061 * (V_rapid_delayed_rectifier_potassium_current_xr_gate + 38.9) / (exp(0.145 * (V_rapid_delayed_rectifier_potassium_current_xr_gate + 38.9)) - 1))
- g_Ks = Cm * 17.5
- i_Ks = g_Ks * xs^2 * (V_membrane - E_Ks)
- xs_inf = 1 / (1 + exp((-(V_slow_delayed_rectifier_potassium_current_xs_gate - 1.5)) / 16.7))
- tau_xs = 0.001 / (7.19e-05 * (V_slow_delayed_rectifier_potassium_current_xs_gate + 30) / (1 - exp((-0.148) * (V_slow_delayed_rectifier_potassium_current_xs_gate + 30))) + 0.000131 * (V_slow_delayed_rectifier_potassium_current_xs_gate + 30) / (exp(0.0687 * (V_slow_delayed_rectifier_potassium_current_xs_gate + 30)) - 1))
- g_Na = nachanneldensity * Cm * gnachannel * (1.26 / (1 + proton / (1000 * 2.5119e-06)) + 0.34) / 1.58
- i_Na = g_Na * m^3 * h * (V_membrane - E_mh)
- E0_m = V_fast_sodium_current_m_gate + 41
- alpha_m = {2000 if abs(E0_m) < delta_m; otherwise 200 * E0_m / (1 - exp((-0.1) * E0_m))}
- beta_m = 8000 * exp((-0.056) * (V_fast_sodium_current_m_gate + 66))
- shifth = 32.7 / (1 + proton / 1000 / 2.5119e-06) - 32.18
- alpha_h = 20 * exp((-0.125) * (V_fast_sodium_current_h_gate + 75 - shifth))
- beta_h = 2000 / (1 + 320 * exp((-0.1) * (V_fast_sodium_current_h_gate + 75 - shifth)))
- i_p_Na = Cm * 1000000 * g_pna * (V_membrane - 51.0795) / (1 + exp((-(V_membrane + 56.5076)) / 6.6215)) / 1000
- i_b_Na = g_bna * (V_membrane - E_Na)
- i_Ca_L_Ca_cyt = (1 - FrICa) * 4 * P_Ca_L * d * f * f2 * (V_membrane - 50) * F / (R * T) / (1 - exp((-(V_membrane - 50)) * F * 2 / (R * T))) * (Ca_i_intracellular_calcium_concentration * exp(100 * F / (R * T)) - Ca_o * exp((-(V_membrane - 50)) * F * 2 / (R * T)))
- i_Ca_L_K_cyt = (1 - FrICa) * P_CaK * P_Ca_L * d * f * f2 * (V_membrane - 50) * F / (R * T) / (1 - exp((-(V_membrane - 50)) * F / (R * T))) * (K_i * exp(50 * F / (R * T)) - K_o * exp((-(V_membrane - 50)) * F / (R * T)))
- i_Ca_L_Na_cyt = (1 - FrICa) * P_CaNa * P_Ca_L * d * f * f2 * (V_membrane - 50) * F / (R * T) / (1 - exp((-(V_membrane - 50)) * F / (R * T))) * (Na_i * exp(50 * F / (R * T)) - Na_o * exp((-(V_membrane - 50)) * F / (R * T)))
- i_Ca_L_Ca_ds = FrICa * 4 * P_Ca_L * d * f * f2ds * (V_membrane - 50) * F / (R * T) / (1 - exp((-(V_membrane - 50)) * F * 2 / (R * T))) * (Ca_i_intracellular_calcium_concentration * exp(100 * F / (R * T)) - Ca_o * exp((-(V_membrane - 50)) * F * 2 / (R * T)))
- i_Ca_L_K_ds = FrICa * P_CaK * P_Ca_L * d * f * f2ds * (V_membrane - 50) * F / (R * T) / (1 - exp((-(V_membrane - 50)) * F / (R * T))) * (K_i * exp(50 * F / (R * T)) - K_o * exp((-(V_membrane - 50)) * F / (R * T)))
- i_Ca_L_Na_ds = FrICa * P_CaNa * P_Ca_L * d * f * f2ds * (V_membrane - 50) * F / (R * T) / (1 - exp((-(V_membrane - 50)) * F / (R * T))) * (Na_i * exp(50 * F / (R * T)) - Na_o * exp((-(V_membrane - 50)) * F / (R * T)))
- i_Ca_L = i_Ca_L_Ca_cyt + i_Ca_L_K_cyt + i_Ca_L_Na_cyt + i_Ca_L_Ca_ds + i_Ca_L_K_ds + i_Ca_L_Na_ds
- E0_d = V_L_type_Ca_channel_d_gate + 24 - 5
- alpha_d = {120 if abs(E0_d) < 0.0001; otherwise 30 * E0_d / (1 - exp((-E0_d) / 7.2))}
- beta_d = {120 if abs(E0_d) < 0.0001; otherwise 12 * E0_d / (exp(E0_d / (2.5 * 7.2)) - 1)}
- E0_f = V_L_type_Ca_channel_f_gate + 34
- alpha_f = {25 if abs(E0_f) < delta_f; otherwise 6.25 * E0_f / (exp(E0_f / 5.1) - 1)}
- beta_f = 12 / (1 + exp((-1) * (V_L_type_Ca_channel_f_gate + 34) / 5.1))
- i_b_Ca = g_bca * (V_membrane - E_Ca)
- i_to = g_to * (g_tos + s * (1 - g_tos)) * r * (V_membrane - E_K)
- alpha_s = 0.033 * exp((-V_transient_outward_current_s_gate) / 17)
- beta_s = 33 / (1 + exp((-0.125) * (V_transient_outward_current_s_gate + 10)))
- i_NaK = i_NaK_max * K_o / (K_mK + K_o) * Na_i / (K_mNa + Na_i)
- i_NaCa_cyt = (1 - FRiNaCa) * k_NaCa * (exp(gamma * (n_NaCa - 2) * V_membrane * F / (R * T)) * Na_i^n_NaCa * Ca_o - exp((gamma - 1) * (n_NaCa - 2) * V_membrane * F / (R * T)) * Na_o^n_NaCa * Ca_i_intracellular_calcium_concentration) / ((1 + d_NaCa * (Ca_i_intracellular_calcium_concentration * Na_o^n_NaCa + Ca_o * Na_i^n_NaCa)) * (1 + Ca_i_intracellular_calcium_concentration / 0.0069))
- i_NaCa_ds = FRiNaCa * k_NaCa * (exp(gamma * (n_NaCa - 2) * V_membrane * F / (R * T)) * Na_i^n_NaCa * Ca_o - exp((gamma - 1) * (n_NaCa - 2) * V_membrane * F / (R * T)) * Na_o^n_NaCa * Ca_ds_intracellular_calcium_concentration) / ((1 + d_NaCa * (Ca_ds_intracellular_calcium_concentration * Na_o^n_NaCa + Ca_o * Na_i^n_NaCa)) * (1 + Ca_ds_intracellular_calcium_concentration / 0.0069))
- i_NaCa = i_NaCa_cyt + i_NaCa_ds
- K_1 = K_cyca * K_xcs / K_srca
- K_2 = Ca_i_intracellular_calcium_concentration + Ca_up * K_1 + K_cyca * K_xcs + K_cyca
- i_up = Ca_i_intracellular_calcium_concentration / K_2 * alpha_up - Ca_up * K_1 / K_2 * beta_up
- i_trans = 50 * (Ca_up - Ca_rel)
- VoltDep = exp(0.08 * (V_membrane - 40))
- CaiReg = Ca_i_intracellular_calcium_concentration / (Ca_i_intracellular_calcium_concentration + K_m_Ca_cyt)
- CadsReg = Ca_ds_intracellular_calcium_concentration / (Ca_ds_intracellular_calcium_concentration + K_m_Ca_ds)
- RegBindSite = CaiReg + (1 - CaiReg) * CadsReg
- ActRate = 0 * VoltDep + 500 * RegBindSite^2
- InactRate = 60 + 500 * RegBindSite^2
- SpeedRel = {5 if V_membrane < -50; otherwise 1}
- PrecFrac = 1 - ActFrac - ProdFrac
- i_rel = ((ActFrac / (ActFrac + 0.25))^2 * K_m_rel + K_leak_rate) * Ca_rel
- V_Cell = 3.14159 * (radius / 1000)^2 * length / 1000
- V_i_ratio = 1 - V_e_ratio - V_up_ratio - V_rel_ratio
- V_i = V_Cell * V_i_ratio

Parameters
V_membrane (V) = -89.1374; R = 8314.47; T = 310; F = 96485.3; Cm = 0.00012; stim_start = 0.1; stim_end = 9; stim_period = 1; stim_duration = 0.003; stim_amplitude = -2; P_kna = 0.03; K_mk1 = 10
g_K1 = 0.2; xr = 1.98e-05; V_rapid_delayed_rectifier_potassium_current_xr_gate (V); time_rapid_delayed_rectifier_potassium_current_xr_gate (time); xs = 0.0381477; V_slow_delayed_rectifier_potassium_current_xs_gate (V); time_slow_delayed_rectifier_potassium_current_xs_gate (time); nachanneldensity = 1075; gnachannel = 20; m = 0.0026891; V_fast_sodium_current_m_gate (V); time_fast_sodium_current_m_gate (time)
delta_m = 1e-05; h = 0.987311; proton = 3.98e-05; V_fast_sodium_current_h_gate (V); time_fast_sodium_current_h_gate (time); g_pna = 0.0045; g_bna = 0.0006; P_Ca_L = 0.11; P_CaK = 0.002; P_CaNa = 0.01; Km_f2 = 100000; Km_f2ds = 0.001
R_decay = 20; FrICa = 1; d = 0.000144; V_L_type_Ca_channel_d_gate (V); time_L_type_Ca_channel_d_gate (time); speed_d = 3; f = 0.999999; V_L_type_Ca_channel_f_gate (V); time_L_type_Ca_channel_f_gate (time); speed_f = 0.3; delta_f = 0.0001; f2 = 0.254433
Ca_i_L_type_Ca_channel_f2_gate (Ca_i); V_L_type_Ca_channel_f2_gate (V); time_L_type_Ca_channel_f2_gate (time); f2ds = 0.929219; Ca_ds_L_type_Ca_channel_f2ds_gate (Ca_ds); V_L_type_Ca_channel_f2ds_gate (V); time_L_type_Ca_channel_f2ds_gate (time); g_bca = 0.00025; g_to = 0.005; g_tos = 0; s = 0.735236; V_transient_outward_current_s_gate (V)
time_transient_outward_current_s_gate (time); r = 0; V_transient_outward_current_r_gate (V); time_transient_outward_current_r_gate (time); i_NaK_max = 0.7; K_mK = 1; K_mNa = 40; k_NaCa = 0.00012; n_NaCa = 3; d_NaCa = 0; gamma = 0.5; FRiNaCa = 0.001
K_cyca = 0.0003; K_xcs = 0.4; K_srca = 0.5; alpha_up = 0.4; beta_up = 0.03; K_leak_rate = 0.05; K_m_rel = 250; K_m_Ca_cyt = 0.0005; K_m_Ca_ds = 0.01; ActFrac = 0.0101647; ProdFrac = 0.958446; Na_o = 140
Na_i = 5.66337; Ca_o = 2; K_o = 4; K_i = 138.796; Ca_i_intracellular_calcium_concentration (Ca_i) = 5.44e-05; Ca_ds_intracellular_calcium_concentration (Ca_ds) = 0.0018991; Ca_up = 0.762502; Ca_rel = 0.736809; Ca_Calmod = 0.0018544; Ca_Trop = 0.0012852; Calmod = 0.02; Trop = 0.05
alpha_Calmod = 100000; beta_Calmod = 50; alpha_Trop = 100000; beta_Trop = 200; radius = 12; length = 74; V_ds_ratio = 0.1; V_rel_ratio = 0.1; V_e_ratio = 0.4; V_up_ratio = 0.01; Kdecay = 10